C1b-C5x:*-C8y:C2c+O1a-C2y+O5x; C1b-C5x:*-O5x:C2b+C8y-C2x+C8y; C8x-C8y:*-C5x:C8y+C8y-C8y+C8y
KEGG reaction class RC02404 (atom-type changes at the reaction centre, the different atoms and the matched atoms)

Substrate-product pairs:
* 3''-Hydroxy-geranylhydroquinone / Deoxyshikonin

Reactions:
* 3''-Hydroxy-geranylhydroquinone <=> Deoxyshikonin (R09043)

Pathways:
* Ubiquinone and other terpenoid-quinone biosynthesis (rn00130)
* Biosynthesis of secondary metabolites (rn01110)
